phorone
Mus musculus, Comparative Toxicogenomics Database, MeSH C018637

Phorone results in increased expression of mRNA:
- Cyp1a2, Cyp2a5, Cyp2b10, Cyp3a11, Hmox1, Nqo1 (PMID 24494203)

Interactions in context:
- NFE2L2 gene mutant form inhibits the reaction [phorone results in increased expression of CYP2A5 mRNA] (PMID 24494203)
- NFE2L2 gene mutant form inhibits the reaction [phorone results in increased expression of CYP2B10 mRNA] (PMID 24494203)
- [phorone results in decreased abundance of Glutathione] which results in increased phosphorylation of and results in increased activity of EGFR protein (PMID 28123000)
- [phorone co-treated with tert-Butylhydroperoxide] results in increased phosphorylation of MAPK8 protein (PMID 20423716)
- [phorone co-treated with tert-Butylhydroperoxide] results in increased phosphorylation of MAPK9 protein (PMID 20423716)
